ornithine de novo biosynthesis
Source: HumanCyc, through Pathway Commons. Organism: Homo sapiens.
Pathway Commons derived these pairs by rule from the database's reactions. Any PMIDs belong to those reactions, and may not test the pair.

Relations between its molecules:
- Each of L-glutamate(1-), L-gamma-glutamyl phosphate(2-) is consumed under control of ALDH18A1 [PMID 10037775, 11092761].
- L-glutamate(1-) is used to produce 2-oxoglutarate(2-) [PMID 429360, 454616, 754189, 1737786, 1931970, 1973834 and 43 more]; L-ornithinium(1+) [PMID 1737786, 6819292, 9514741]; L-gamma-glutamyl phosphate(2-) [PMID 10037775].
- L-glutamic 5-semialdehyde zwitterion is used to produce 2-oxoglutarate(2-), L-ornithinium(1+) [PMID 1737786, 6819292, 9514741].
- L-gamma-glutamyl phosphate(2-) is used to produce L-glutamic 5-semialdehyde zwitterion.
- ALDH18A1 controls production of L-gamma-glutamyl phosphate(2-), L-glutamic 5-semialdehyde zwitterion [PMID 10037775, 11092761].
- L-glutamate(1-) reacts with L-glutamic 5-semialdehyde zwitterion [PMID 1737786, 6819292, 9514741].

Genes (1): ALDH18A1
Small molecules (5): 2-oxoglutarate(2-); L-gamma-glutamyl phosphate(2-); L-glutamate(1-); L-glutamic 5-semialdehyde zwitterion; L-ornithinium(1+)